DAP3: pathway-derived functional interactions
Reactome functional interaction network. Organism: Homo sapiens.

- DAP3 acts on [activation] CASP8.
- DAP3 acts on [catalysis, same complex, shared input] GADD45GIP1, MRPL1, MRPL10, MRPL11, MRPL12, MRPL13, MRPL14, MRPL15, MRPL16, MRPL17, MRPL18, MRPL19, MRPL2, MRPL20, MRPL21, MRPL22, MRPL23, MRPL24, MRPL27, MRPL28, MRPL3, MRPL30, MRPL32, MRPL33, MRPL34, MRPL35, MRPL36, MRPL37, MRPL38, MRPL39, MRPL4, MRPL40, MRPL41, MRPL42, MRPL43, MRPL44, MRPL45, MRPL46, MRPL47, MRPL48, MRPL49, MRPL50, MRPL51, MRPL52, MRPL53, MRPL54, MRPL55, MRPL57, MRPL58, MRPL9, OXA1L.
- DAP3 acts on and is inhibited (-) by [activation, inhibition] CFLAR, MAPK1, MAPK3.
- DAP3 is functionally linked, without direction, to [same complex, shared input] FADD, GFM1, GFM2, MRRF, MTIF2, MTIF3, MTRF1L, TNFRSF10A, TNFSF10, TUFM.
- DAP3 is functionally linked, without direction, to [same complex] AURKAIP1, CHCHD1, ERAL1, KGD4, MRPS10, MRPS11, MRPS12, MRPS14, MRPS15, MRPS16, MRPS17, MRPS18A, MRPS18B, MRPS18C, MRPS2, MRPS21, MRPS22, MRPS23, MRPS24, MRPS25, MRPS26, MRPS27, MRPS28, MRPS30, MRPS31, MRPS33, MRPS34, MRPS35, MRPS5, MRPS6, MRPS7, MRPS9, PTCD3.